10-Deoxymethynolide (cpd08790) in ModelSEED biochemistry

formula C17H28O4, charge 0, mass 296.0; SMILES CC[C@H]1OC(=O)[C@H](C)[C@@H](O)[C@@H](C)C[C@@H](C)C(=O)/C=C/[C@H]1C; InChIKey NZUJVBSYQXETNF-PQWITYJESA-N

Synonyms: (3R,4S,5S,7R,9E,11R,12R)-12-ethyl-4-hydroxy-3,5,7,11-tetramethyloxacyclododec-9-ene-2,8-dione

KEGG C11993; MetaCyc CPD-13831; ChEBI 29461

Formed in:
- 5 NADPH + 11 H+ + Malonyl-CoA + 5 Methylmalonyl-CoA => 2 H2O + 5 NADP + 6 CoA + 6 CO2 + 10-Deoxymethynolide (rxn15618)
- 5 NADPH + 11 H+ + Malonyl-CoA + 5 L-methylmalonyl-CoA => 2 H2O + 5 NADP + 6 CoA + 6 CO2 + 10-Deoxymethynolide (rxn15619)
- H2O [inside] + ATP [inside] + 10-Deoxymethynolide [inside] => ADP [inside] + Phosphate [inside] + H+ [inside] + 10-Deoxymethynolide [outside] (rxn18771, EC 3.6.3.44)
- 5 NADPH + 11 H+ + Malonyl-CoA => 2 H2O + 5 NADP + 6 CoA + 6 CO2 + 10-Deoxymethynolide (rxn45845, EC 2.3.1.239)
- 5 NADPH + 11 H+ + Malonyl-CoA + 5 D-methylmalonyl-CoA => 2 H2O + 5 NADP + 6 CoA + 6 CO2 + 10-Deoxymethynolide (rxn51645)
Consumed in:
- CoA + CO2 + 10-Deoxymethynolide => Malonyl-CoA + Propionyl-CoA + Methylmalonyl-CoA (rxn04319)
- dTDP-D-desosamine + 10-Deoxymethynolide <=> H+ + dTDP + YC-17 (rxn04321, EC 2.4.1.277)
- dTDP-alpha-D-desosamine + 10-Deoxymethynolide <=> H+ + dTDP + YC-17 (rxn39726, EC 2.4.1.277)